RCAN1: innate immunity interactions
Curated in InnateDB. Organism: Homo sapiens.

- RCAN1 interacts with IRAK1 (physical association). anti tag coimmunoprecipitation, epithelial cell, embryonic kidney cell line, PMID 19716405; affinity chromatography technology, PMID 19716405
- RCAN1 interacts with TOLLIP (physical association). anti tag coimmunoprecipitation, epithelial cell, embryonic kidney cell line, PMID 19716405; coimmunoprecipitation, epithelial cell, kidney cell line, PMID 19716405; affinity chromatography technology, PMID 19716405
- TRAF6 interacts with RCAN1 (physical association). anti tag coimmunoprecipitation, epithelial cell, embryonic kidney cell line, PMID 19716405; affinity chromatography technology, PMID 19716405